CDYL
Organism: Homo sapiens

Complexes listed under this subunit:
- CDYL x3 [PDB; PDB:2gtr, PDB:7n27]